Protein: Kirrel1 (kirre like nephrin family adhesion molecule 1)
Species: Mus musculus
Database: PhosphoSitePlus regulatory sites
Protein type: Cell adhesion; Membrane protein, integral
UniProt: Q80W68

Modified sites with a known effect (2):
- Y637 phosphorylation: MKDPTNGyYNVRAHE | function: molecular association, regulation | process: cytoskeletal reorganization | protein binding: GRB2 (induced) | note: induce podocyte repair | PMID 17923684; 34391780
- Y638 phosphorylation: KDPTNGYyNVRAHED | function: molecular association, regulation | process: cytoskeletal reorganization | protein binding: GRB2 (induced) | note: induce podocyte repair | PMID 17923684; 34391780
